2-chloro-N-(4-chlorobiphenyl-2-yl)nicotinamide
Homo sapiens, Comparative Toxicogenomics Database, MeSH C550088

2-chloro-N-(4-chlorobiphenyl-2-yl)nicotinamide results in increased expression of mRNA:
- ANXA10, CYP1A1, S100P (PMID 32194361)
- CYP1A2, CYP2B6, CYP3A4 (PMID 36549901)

2-chloro-N-(4-chlorobiphenyl-2-yl)nicotinamide results in decreased expression of mRNA:
- ARG1, CYP7A1, G6PC1 (PMID 32194361)

2-chloro-N-(4-chlorobiphenyl-2-yl)nicotinamide results in decreased expression of protein:
- CYP2C19, CYP7A1 (PMID 32194361)

2-chloro-N-(4-chlorobiphenyl-2-yl)nicotinamide results in increased expression of protein:
- S100P (PMID 32194361)

Effects on cell and tissue processes:
- 2-chloro-N-(4-chlorobiphenyl-2-yl)nicotinamide results in decreased cell population proliferation, in Breast, Cell Line, Tumor (PMID 28855101)
- 2-chloro-N-(4-chlorobiphenyl-2-yl)nicotinamide affects triglyceride metabolic process, in Liver, Cell Line, Tumor (PMID 32810590)
- [2-chloro-N-(4-chlorobiphenyl-2-yl)nicotinamide affects triglyceride metabolic process] which results in increased abundance of Triglycerides, in Liver, Cell Line, Tumor (PMID 32810590)
